# 2-[(4S)-6-(4-chlorophenyl)-8-methoxy-1-methyl-4H-[1,2,4]triazolo[4,3-a][1,4]benzodiazepin-4-yl]-N-ethylacetamide
Type: chemical
Organism: Homo sapiens
Identifier: CHEBI:95082

Targets:
- 2-[(4S)-6-(4-chlorophenyl)-8-methoxy-1-methyl-4H-[1,2,4]triazolo[4,3-a][1,4]benzodiazepin-4-yl]-N-ethylacetamide (chemical) down-regulates the activity of BRD2 by chemical inhibition. PMID 24015967
- 2-[(4S)-6-(4-chlorophenyl)-8-methoxy-1-methyl-4H-[1,2,4]triazolo[4,3-a][1,4]benzodiazepin-4-yl]-N-ethylacetamide (chemical) down-regulates the activity of BRD3 by chemical inhibition. PMID 24015967
- 2-[(4S)-6-(4-chlorophenyl)-8-methoxy-1-methyl-4H-[1,2,4]triazolo[4,3-a][1,4]benzodiazepin-4-yl]-N-ethylacetamide (chemical) down-regulates the activity of BRD4 by chemical inhibition. PMID 24015967